1,4-phenylenebis(methylene)selenocyanate, glutathione conjugate
Homo sapiens, Comparative Toxicogenomics Database, MeSH C477941

1,4-phenylenebis(methylene)selenocyanate, glutathione conjugate results in increased expression of mRNA:
- CASP3, CDKN1A, CDKN1B, FAS (PMID 12844480)

1,4-phenylenebis(methylene)selenocyanate, glutathione conjugate results in decreased expression of mRNA:
- CCND1, CCND2, MYC, PCNA (PMID 12844480)
